Organism: Homo sapiens
EC: 2.7.11.1
General function: Involved in protein kinase activity
Specific function: May be involved in a signaling pathway during male germ cell development or mature sperm function
Domains: Pkinase (PF00069)

Associated metabolites:
Magnesium; Adenosine triphosphate; ADP

Gene Ontology:
Function: protein kinase activity; protein serine/threonine kinase activity; cation binding; atp binding; metal ion binding; adenyl ribonucleotide binding; adenyl nucleotide binding; purine nucleoside binding; nucleoside binding; magnesium ion binding; kinase activity; transferase activity, transferring phosphorus-containing groups; transferase activity; ion binding; catalytic activity; binding
Process: cellular developmental process; metabolic process; cellular process; cellular metabolic process; phosphorus metabolic process; cell differentiation; phosphorylation; phosphate metabolic process; protein amino acid phosphorylation

References:
PMID 15489334, PMID 16710414, PMID 17344846, PMID 11597141

Protein: Testis-specific serine/threonine-protein kinase 3 (gene TSSK3, UniProt Q96PN8, HMDBP01413, locus 1p35-p34); also called Serine/threonine-protein kinase 22C, TSK-3, TSSK-3, Testis-specific kinase 3